RHEA:25245: hydroxyacylglutathione hydrolase

Enzyme classification: EC 3.1.2.6, hydroxyacylglutathione hydrolase
Equation: (R)-S-lactoylglutathione + H2O = (R)-lactate + glutathione + H(+)
Left side:
- (R)-S-lactoylglutathione [(R)-S-lactoylglutathionate(1−)]: CHEBI:57474; formula C13H20N3O8S, charge -1; SMILES C[C@@H](O)C(=O)SC[C@H](NC(=O)CC[C@H]([NH3+])C(=O)[O-])C(=O)NCC(=O)[O-]
- H2O [water]: CHEBI:15377; formula H2O, charge 0; SMILES O
Right side:
- (R)-lactate: CHEBI:16004; formula C3H5O3, charge -1; SMILES C[C@@H](O)C(=O)[O-]
- glutathione [glutathionate(1−)]: CHEBI:57925; formula C10H16N3O6S, charge -1; SMILES [NH3+][C@@H](CCC(=O)N[C@@H](CS)C(=O)NCC(=O)[O-])C(=O)[O-]
- H(+) [hydron]: CHEBI:15378; formula H, charge 1; SMILES [H+]
Reaction SMILES (left to right): C[C@@H](O)C(=O)SC[C@H](NC(=O)CC[C@H]([NH3+])C(=O)[O-])C(=O)NCC(=O)[O-].[H]O[H]>>C[C@@H](O)C(=O)[O-].[NH3+][C@@H](CCC(=O)N[C@@H](CS)C(=O)NCC(=O)[O-])C(=O)[O-].[H+]
Status: approved, chemically balanced.
Gene Ontology function: GO:0004416 hydroxyacylglutathione hydrolase activity
Cross-references: MetaCyc GLYOXII-RXN; M-CSA M0157; KEGG R01736
Specific form of: an S-(2-hydroxyacyl)glutathione + H2O = a 2-hydroxy carboxylate + glutathione + H(+) (RHEA:21864)

Enzymes curated in Swiss-Prot (17 proteins, 14 organisms):
- Escherichia coli (strain K12): gloB, Hydroxyacylglutathione hydrolase GloB (P0AC84; experimental; PMID:17196158, PMID:25670698); gloC, Hydroxyacylglutathione hydrolase GloC (P75849; experimental; PMID:25670698)
- Homo sapiens (Human): HAGH, Hydroxyacylglutathione hydrolase, mitochondrial (Q16775; physiological direction left-to-right; experimental; PMID:8550579)
- Rattus norvegicus (Rat): Hagh, Hydroxyacylglutathione hydrolase, mitochondrial (O35952; physiological direction left-to-right; experimental; PMID:8719777)
- Saccharomyces cerevisiae (strain ATCC 204508 / S288c) (Baker's yeast): GLO2, Hydroxyacylglutathione hydrolase, cytoplasmic isozyme (Q05584; experimental; PMID:10600466); GLO4, Hydroxyacylglutathione hydrolase, mitochondrial (Q12320; experimental; PMID:10600466)
- Staphylococcus aureus (strain Newman): gloB, Hydroxyacylglutathione hydrolase GloB (P0DY75; experimental; PMID:34279224)
- Bos taurus (Bovine): HAGH, Hydroxyacylglutathione hydrolase, mitochondrial (Q3B7M2; physiological direction left-to-right; by similarity)
- Callithrix jacchus (White-tufted-ear marmoset) (Simia Jacchus): HAGH, Hydroxyacylglutathione hydrolase, mitochondrial (Q28333; physiological direction left-to-right; by similarity)
- Danio rerio (Zebrafish) (Brachydanio rerio): hagh, Hydroxyacylglutathione hydrolase, mitochondrial (Q6P963; physiological direction left-to-right; by similarity)
- Gallus gallus (Chicken): HAGH, Hydroxyacylglutathione hydrolase, mitochondrial (Q5ZI23; physiological direction left-to-right; by similarity)
- Haemophilus influenzae (strain ATCC 51907 / DSM 11121 / KW20 / Rd): gloC, Hydroxyacylglutathione hydrolase GloC (Q57544; by similarity)
- Macaca fascicularis (Crab-eating macaque) (Cynomolgus monkey): HAGH, Hydroxyacylglutathione hydrolase, mitochondrial (Q4R6C1; physiological direction left-to-right; by similarity)
- Mus musculus (Mouse): Hagh, Hydroxyacylglutathione hydrolase, mitochondrial (Q99KB8; physiological direction left-to-right; by similarity)
- Schizosaccharomyces pombe (strain 972 / ATCC 24843) (Fission yeast): SPCC13B11.03c, Probable hydroxyacylglutathione hydrolase SPCC13B11.03c (O94250; by similarity); glo2, Probable hydroxyacylglutathione hydrolase glo2 (Q9UT36; by similarity)
- Xenopus tropicalis (Western clawed frog) (Silurana tropicalis): hagh, Hydroxyacylglutathione hydrolase, mitochondrial (B4F6K2; physiological direction left-to-right; by similarity)

Literature: PMID:4200890, PMID:25670698, PMID:4745654, PMID:17196158, PMID:13032160
